Fatty acid biosynthesis in Shewanella sp. (strain W3-18-1)

Class: Lipid metabolism

Member: 3-hydroxydecanoyl-[acyl-carrier-protein] dehydratase, gene fabA (Sputw3181_2388), UniProt A1RKL7, EC 4.2.1.59, 5.3.3.14
  a (3R)-hydroxyacyl-[ACP] = a (2E)-enoyl-[ACP] + H2O [RHEA:13097]
  (3R)-hydroxydecanoyl-[ACP] = (2E)-decenoyl-[ACP] + H2O [RHEA:41860]
  (2E)-decenoyl-[ACP] = (3Z)-decenoyl-[ACP] [RHEA:23568]
  Location: Cytoplasm
  Function: Necessary for the introduction of cis unsaturation into fatty acids. Catalyzes the dehydration of (3R)-3-hydroxydecanoyl-ACP to E-(2)-decenoyl-ACP and then its isomerization to Z-(3)-decenoyl-ACP. Can catalyze the dehydratase reaction for beta-hydroxyacyl-ACPs with saturated chain lengths up to 16:0, being most active on intermediate chain length.
  Evidence for the pathway: by sequence model
Member: Enoyl-[acyl-carrier-protein] reductase [NADH], gene fabV (Sputw3181_2606), UniProt A1RL84, EC 1.3.1.9
  a 2,3-saturated acyl-[ACP] + NAD(+) = a (2E)-enoyl-[ACP] + NADH + H(+) [RHEA:10240]
  Evidence for the pathway: by sequence model
